N-Acetylbialaphos (cpd17937) in ModelSEED biochemistry

formula C13H22N3O7P, charge -2; SMILES CC(=O)N[C@@H](CCP(C)(=O)[O-])C(=O)N[C@@H](C)C(=O)N[C@@H](C)C(=O)[O-]; InChIKey KDOSWTYNZQCOFJ-NRPADANISA-L

Synonyms: N-Acetylphosphinothricin tripeptide

KEGG C17951

Formed in:
- S-Adenosyl-L-methionine + e- + Methylcobalamin + N-Acetyldemethylphosphinothricin tripeptide <=> L-Methionine + Vitamin B12r + 5'-Deoxyadenosine + N-Acetylbialaphos (rxn14352)
Consumed in:
- H2O + N-Acetylbialaphos <=> Acetate + Bialaphos (rxn14181)